malonyl-[acyl-carrier protein] O-methyltransferase (Biotin synthesis protein BioC, bioC, UniProt P12999)

Organism: Escherichia coli K-12
EC: 2.1.1.197

Function:
Involved in biotin biosynthetic process. BioC is involved in an early, but chemically unexplored, step in the conversion of pimelic acid to biotin.